# Cetrimide (JAN)
KEGG drug D02164

Properties
Formula: C17H38N. Br
Exact mass: 335.2188
Mol weight: 336.39

Efficacy
Disinfectant

Classification
Anatomical Therapeutic Chemical (ATC) classification > D DERMATOLOGICALS > D08 ANTISEPTICS AND DISINFECTANTS > D08A ANTISEPTICS AND DISINFECTANTS > D08AJ Quaternary ammonium compounds > D08AJ04 Cetrimide
Anatomical Therapeutic Chemical (ATC) classification > D DERMATOLOGICALS > D11 OTHER DERMATOLOGICAL PREPARATIONS > D11A OTHER DERMATOLOGICAL PREPARATIONS > D11AC Medicated shampoos > D11AC01 Cetrimide
Classification of Japanese OTC drugs > Agents for integumentary system > 54 Disinfectants (incl. special bandages)
Risk category of Japanese OTC drugs > Second-class OTC drugs > Inorganic and organic chemicals > Cetrimide

Comment
alkyl chain length may range form C12 to C16 (see,,)
Quaternary ammonium compound
Same as: C11279
ATC code: D08AJ04 D11AC01
Chemical structure group: DG00428

Cross-references
CAS: 8044-71-1
PubChem: 7849225
LigandBox: D02164
J-GLOBAL: J257.305I
